Chd3 (MGI:MGI:1344395)
GO-CAM causal activity model. Organism: Mus musculus.

Annotated activities:
- Chd3 acts causally upstream of or within chromatin organization [direct assay: PMID 10204490]
- Chd3 has protein binding; input Ikzf3 [physical interaction: PMID 10204490]
- Chd3 has protein binding; input Ikzf1 [physical interaction: PMID 10204490]
Other statements:
- Chd3 (part of NuRD complex) [direct assay: PMID 10204490]